Lysine degradation in Sungouiella intermedia
Subsystem of sintGEM, a genome-scale metabolic model of Sungouiella intermedia. It holds 15 reactions and 11 genes.

1. acetyl-CoA C-acetyltransferase (r_0103), EC 2.3.1.9
   2 acetyl-CoA ⇌ acetoacetyl-CoA + CoA  (cytoplasm)
   Genes: YPL028W [Seq_639]

2. acetyl-CoA C-acetyltransferase (r_0104), EC 2.3.1.9
   2 acetyl-CoA ⇌ acetoacetyl-CoA + CoA  (mitochondrion)
   Genes: YPL028W [Seq_639]

3. aldehyde dehydrogenase (acetylaldehyde, NAD) (r_0174), EC 1.2.1.5
   acetaldehyde + H2O + NAD → acetate + 2 H+ + NADH  (mitochondrion)
   Genes: YER073W [Seq_3997]
   Evidence: PMID 15256563

4. aldehyde dehydrogenase (acetylaldehyde, NADP) (r_0175), EC 1.2.1.5
   acetaldehyde + H2O + NADP(+) → acetate + 2 H+ + NADPH  (mitochondrion)
   Genes: YER073W [Seq_3997]
   Evidence: PMID 15256563

5. aldehyde dehydrogenase (indole-3-acetaldehyde, NAD) (r_0176), EC 1.2.1.5
   H2O + indol-3-ylacetaldehyde + NAD → 2 H+ + indole-3-acetate + NADH  (mitochondrion)
   Genes: YER073W [Seq_3997]

6. aldehyde dehydrogenase (indole-3-acetaldehyde, NADP) (r_0178), EC 1.2.1.5
   H2O + indol-3-ylacetaldehyde + NADP(+) → 2 H+ + indole-3-acetate + NADPH  (mitochondrion)
   Genes: YER073W [Seq_3997]
   Evidence: PMID 9675847

7. Aminobutyraldehyde dehydrogenase (r_0201), EC 1.2.1.5
   4-aminobutanal + H2O + NAD → gamma-aminobutyrate + 2 H+ + NADH  (mitochondrion)
   Genes: YER073W [Seq_3997]

8. saccharopine dehydrogenase (NADP, L-glutamate forming) (r_0989), EC 1.5.1.10
   H+ + L-allysine + L-glutamate + NADPH → H2O + L-saccharopine + NADP(+)  (cytoplasm)
   Genes: YNR050C [Seq_3916]
   Evidence: PMID 3123231

9. saccharopine dehydrogenase (NAD, L-lysine forming) (r_0988), EC 1.5.1.7
   H2O + L-saccharopine + NAD → 2-oxoglutarate + H+ + L-lysine + NADH  (cytoplasm)
   Genes: YIR034C [Seq_177]
   Evidence: PMID 3928261

10. aldehyde dehydrogenase (acetaldehyde, NADP) (r_0173), EC 1.2.1.4
   acetaldehyde + H2O + NADP(+) → acetate + 2 H+ + NADPH  (cytoplasm)
   Genes: YER073W [Seq_3997]
   Evidence: PMID 15256563

11. aldehyde dehydrogenase (indole-3-acetaldehyde, NADP) (r_0177), EC 1.2.1.4
   H2O + indol-3-ylacetaldehyde + NADP(+) → 2 H+ + indole-3-acetate + NADPH  (cytoplasm)
   Genes: YER073W [Seq_3997]

12. succinate-semialdehyde dehydrogenase (NADP) (r_1023), EC 1.2.1.16
   H2O + NADP(+) + succinic semialdehyde → 2 H+ + NADPH + succinate  (cytoplasm)
   Genes: YBR006W [Seq_3659] or YBR006W [Seq_4154]
   Evidence: PMID 11031268

13. glycine-cleavage complex (lipoamide) (r_0505), EC 1.2.4.2, 1.4.4.2, 1.8.1.4, 2.1.2.10, 2.3.1.61
   dihydrolipoamide + NAD → H+ + lipoamide + NADH  (mitochondrion)
   Genes: (YAL044C [Seq_3000] and YDR019C [Seq_5046] and YFL018C [Seq_5119] and YMR189W [Seq_1684]) or (YDR148C [Seq_3016] and YFL018C [Seq_5119] and YIL125W [Seq_4922])

14. oxoglutarate dehydrogenase (lipoamide) (r_0832), EC 1.2.4.2, 1.8.1.4, 2.3.1.61
   2-oxoglutarate + H+ + lipoamide → CO2 + S(8)-succinyldihydrolipoamide  (mitochondrion)
   Genes: YDR148C [Seq_3016] and YFL018C [Seq_5119] and YIL125W [Seq_4922]
   Evidence: PMID 10224250

15. oxoglutarate dehydrogenase (dihydrolipoamide S-succinyltransferase) (r_0831), EC 1.2.4.2, 1.8.1.4, 2.3.1.61
   CoA + S(8)-succinyldihydrolipoamide → dihydrolipoamide + succinyl-CoA  (mitochondrion)
   Genes: YDR148C [Seq_3016] and YFL018C [Seq_5119] and YIL125W [Seq_4922]
   Evidence: PMID 2178788